dATP(dGTP)---DNA purinetransferase
EC 2.6.99.1
Class: Transferases > Transferring nitrogenous groups > Transferring other nitrogenous groups
Systematic name: dATP(dGTP):depurinated-DNA purine transferase

Reaction
(1) dATP + depurinated DNA = deoxyribose triphosphate + DNA
(2) dGTP + depurinated DNA = deoxyribose triphosphate + DNA

Reactions in KEGG
dATP + Depurinated DNA <=> Deoxyribose triphosphate + DNA adenine (R03904)
dGTP + Depurinated DNA <=> Deoxyribose triphosphate + DNA containing guanine (R07278)

Substrates
dATP; depurinated DNA; dGTP

Products
deoxyribose triphosphate; DNA

Comment
The purine residue is transferred on to the apurinic site forming a normal glycosylic bond. dATP reacts at sites of the double-stranded depurinated DNA that lack adenine, and dGTP at sites that lack guanine.

History
EC 2.6.99.1 created 1984

References
Deutsch WA and Linn S. DNA binding activity from cultured human fibrolasts that is specific for partially depurinated DNA and that inserts purines into apurinic sites. Proc Natl Acad Sci U S A 76:141-4 (1979) PMID:218192
Livneh Z et al. Enzymatic insertion of purine bases into depurinated DNA in vitro. Proc Natl Acad Sci U S A 76:1089-93 (1979) PMID:375225
